Organism: Pseudomonas aeruginosa PAO1
Location: Cytoplasmic
Specific function: GTPase activity, GTP binding

Protein: hypothetical protein (PA0391)